Ursodeoxycholoyl-CoA
KEGG compound C17689
Also called: 3alpha,7beta-Dihydroxy-5beta-cholanoyl-CoA

Properties
- Formula: C45H74N7O19P3S
- Exact mass: 1141.3973
- Mol weight: 1142.09

Pathways
- Secondary bile acid biosynthesis (map00121)

Cross-references
- PubChem: 96024029
